Organism: Rhodobacterales
Source: RegPrecise 3
Regulator type: Transcription factor
Genomes: Roseovarius nubinhibens ISM (1 genes); Silicibacter pomeroyi DSS-3 (1 genes)
Most common sites: GCTGTCCT-(1)-AGGACAAT-(6)-ATTGTCAT, AGCGTACT-(1)-GATACAAT-(6)-ATTGTACT

Regulated gene orthologs, most conserved first:
- PF07690 (putative transporter, major facilitator transporter family): 2 of 2 genomes (ISM_17230, SPOA0148)

Regulog: PdxQ3 - Rhodobacterales
Biological process: Metabolite transport; Pyridoxine/pyridoxal homeostasis
Regulator family: GntR/MocR
